Source: MetaCyc pathway diagram

Processes:
1. asp + 2-oxoglutarate <=> glu + oxaloacetate
   catalysed by: aspartate aminotransferase; aspartate transaminase [mitochondrion]; AspC; aspartate transaminase [multifunctional]; aspartate aminotransferase (needs or is activated by PLP) (inhibited by sodium tetrahydridoborate); SerC; AspC (needs or is activated by PLP) (inhibited by maleate, 2-methylaspartate, (S)-4-amino-4,5-dihydro-2-thiophenecarboxylate); aspartate aminotransferase (needs or is activated by PLP) (inhibited by maleate, adipate, glutarate, succinate); aspartate transaminase; aspartate aminotransferase 1
2. H+ + NADH + oxaloacetate <=> NAD+ + (S)-malate
   catalysed by: malate dehydrogenase [mitochondrion]; malate dehydrogenase; mitochondrial malate dehydrogenase [mitochondrial matrix]; Mdh; malate dehydrogenase (NAD); malate dehydrogenase (NAD) [chloroplast]; cytosolic malate dehydrogenase

The pathway described above is: malate/L-aspartate shuttle pathway

Identifier: MALATE-ASPARTATE-SHUTTLE-PWY
